Expanding roles for CD4+ T cells in immunity to viruses
Expanding roles for CD4+ T cells in immunity to viruses. Susan L. Swain, et al. Nat Rev Immunol. ;12(2):136-148. PMC3764486, F2

(a) The canonical function of CD4+ T cells is the provision of help for B cells in germinal center formation, isotype switching, and affinity maturation of antibody responses. Follicular helper (TFH) cells are a specialized subset of CD4+ T cells that provide help to B cells through both cell-cell interactions, most notably CD40L: CD40, and through the release of cytokines. The generation of neutralizing antibody is a critical component of protection against many viral pathogens and the goal of most vaccine strategies. (b) The best characterized pathway for CD4+ T cell help in the generation of CD8+ T cell effectors is through the activation (licensing) of APC via CD40L: CD40 interactions, and the provision of IL-2. A role for CD4+ T cell help in the initial generation of antiviral CD8+ T cell effector responses is often not clear, presumably because viruses can trigger PRRs and independently activate APC. However, a clear role for CD4+ T cell help in the generation of function of memory CD8+ T cells has been demonstrated upon infection with viruses. Down-regulation of TRAIL on CD8+ T cells is a prominent feature of ‘helped’ CD8+ T cells and at least in part facilitates their robust recall response during secondary infection.

Text mining of the figure suggests these Homo sapiens genes: CD4, ICOS, CD40, CD70, CD27, TH
Text mining of the figure suggests these Mus musculus genes: Cd4, Icos, Cd40, Cd70, Icosl, Cd27, Th
